Ortholog: phospholipid-transporting ATPase
KEGG ortholog K26934
Symbol: ATP11
EC: 7.6.2.1

[Pathways]
- Efferocytosis (map04148)

[Diseases]
- Deafness, autosomal dominant (H00604)
- Hypomyelinating leukodystrophy (H00679)
- Auditory neuropathy (H02339)
- X-linked congenital hemolytic anemia (H02658)

[Functional classification]
- Enzymes > 7. Translocases > 7.6  Catalysing the translocation of other compounds > 7.6.2  Linked to the hydrolysis of a nucleoside triphosphate > 7.6.2.1  P-type phospholipid transporter

[Genes in model organisms]
- Homo sapiens (human): ATP11B, ATP11A, ATP11C
- Mus musculus (house mouse): Atp11c, Atp11a, Atp11b
- Drosophila melanogaster (fruit fly): CG4301, CG9981
- Rattus norvegicus (rat): Atp11a, Atp11c, Atp11b
- Danio rerio (zebrafish): atp11b, atp11c, atp11a

[Cross-references]
- GO: 0140326
- TC: 3.A.3.8

[References]
- Takatsu H et al. Phospholipid flippase activities and substrate specificities of human type IV P-type ATPases localized to the plasma membrane. J Biol Chem 289:33543-56 (2014) doi:10.1074/jbc.M114.593012
